MNXR165008: 7beta-hydroxysteroid dehydrogenase (NADP(+))

Reaction: H(+) + NADPH + 7-oxolithocholate methyl ester = NADP(+) + Ursodeoxycholic Acid Methyl Ester
Mass and charge balanced.
Compounds:
- H(+) (MNXM1; mnx:PROTON), H, charge 1, SMILES [H+]
- NADPH (MNXM738702; chebi:57783), C21H26N7O17P3, charge -4, SMILES NC(=O)C1=CN([C@@H]2O[C@H](COP(=O)([O-])OP(=O)([O-])OC[C@H]3O[C@@H](N4C=NC5=C4N=CN=C5N)[C@H](OP(=O)([O-])[O-])[C@@H]3O)[C@@H](O)[C@H]2O)C=CC1
- 7-oxolithocholate methyl ester (MNXM819468; metacycM:CPD-22298), C25H40O4, charge 0, SMILES COC(=O)CC[C@@H](C)[C@H]1CC[C@H]2[C@@H]3C(=O)C[C@@H]4C[C@H](O)CC[C@]4(C)[C@H]3CC[C@]12C
- NADP(+) (MNXM5; chebi:58349), C21H25N7O17P3, charge -3, SMILES NC(=O)C1=CC=C[N+]([C@@H]2O[C@H](COP(=O)([O-])OP(=O)([O-])OC[C@H]3O[C@@H](N4C=NC5=C4N=CN=C5N)[C@H](OP(=O)([O-])[O-])[C@@H]3O)[C@@H](O)[C@H]2O)=C1
- Ursodeoxycholic Acid Methyl Ester (MNXM819469; chebi:181120), C25H42O4, charge 0, SMILES COC(=O)CC[C@@H](C)[C@H]1CC[C@H]2[C@@H]3[C@@H](O)C[C@@H]4C[C@H](O)CC[C@]4(C)[C@H]3CC[C@]12C
EC numbers: 1.1.1.201 (7beta-hydroxysteroid dehydrogenase (NADP(+)))

The same reaction in each source database:
- MetaCyc RXN-20668: ursodeoxycholate methyl ester + NADP+ <= 7-oxolithocholate methyl ester + NADPH + H+
